tert-Butylhydroperoxide
Thunnus maccoyii, Comparative Toxicogenomics Database, MeSH D020122

Interactions in context:
- GPX1 protein binds to and affects the metabolism of tert-Butylhydroperoxide (PMID 16540359)
